Candidate Homo sapiens genes, from OCR of the figure and alias matching: CTCF, FUS, AXL, EGFR, FGFR2, SRC, P2RY6, GLI2, SHH, AREG, BRD4, LRP6, GSK3B, CTNNB1, SMAD1, SMAD5, SMAD2, SMAD3, SMAD7, SMAD4, WNT16, DLL3, DLL1, TGFBR3, SNAI2, KLF4, VGLL4, SNAI1

Caption: YAP and TAZ interactions with signalling pathways and TFs. EGFR, FGFR2, IL17R, and P2RY6 drive YAP and TAZ activation. WNT pathway activation disrupts the cytoplasmic YAP sequestration complex, resulting in the release of YAP and β-catenin and their nuclear translocation. TGFBR activation transduces the signal to the SMAD2/3 complex, which interacts with YAP/TAZ and binds SMAD4 for nuclear shuttling. SMAD7 is a component of the cytoplasmic protein complex that suppresses YAP activity. In the nucleus, YAP and TAZ are recruited to distant regulatory elements, enhancers and super-enhancers, in association with TEADs and AP-1. YAP and TAZ recruit BRD4 and the Mediator complex to promote transcription. YAP/TAZ-mediated engagement of the MMB complex initiates chromatin looping and transcription of cell cycle-related genes (*). Besides the MMB complex, YAP and TAZ could be involved in chromatin remodelling via association with the SWI/SNF complex and Hippo-mediated suppression of CTCF activity. LEF/TCF, SNAI1/2, SMAD2/3, and ΔNp63 can form transcription complexes with YAP/TAZ, while VGLL4 and KLF4 suppress YAP/TAZ-mediated transcription. TAZ can form nuclear condensates via LLPS. The FUS protein associates with TAZ in nuclear condensates, maintaining their liquid state and thus facilitating TAZ-mediated transcriptional regulation
Paper: YAP/TAZ Signalling Controls Epidermal Keratinocyte Fate. Maria D. Pankratova, et al. Int J Mol Sci. 2024 Dec;25(23). PMC11641583, F3
Pathway figure: YAP and TAZ interactions with signalling pathways and TFs
